SAYSD1 (Homo sapiens): relations recorded in Comparative Toxicogenomics Database

SAYSD1 is affected by (-)-epigallocatechin 3-gallate [PMID 22079256]; Resveratrol [PMID 23557933]; doxorubicin [PMID 29803840]; paracetamol [PMID 21420995]; potassium chromate [PMID 22079256]; sodium arsenite [PMID 28589171]; valproic acid [PMID 25979313, 29154799].